Enzyme: dihydroneopterin triphosphate aldolase
EC 4.1.2.60
Class: Lyases > Carbon-carbon lyases > Aldehyde-lyases
Systematic name: 7,8-dihydroneopterin 3'-triphosphate glycolaldehyde phosphate-lyase [6-(hydroxymethyl)-7,8-dihydropterin-forming]
Also called: PTPS-III

Reaction:
7,8-dihydroneopterin 3'-triphosphate = 6-(hydroxymethyl)-7,8-dihydropterin + glycolaldehyde triphosphate

Reactions in KEGG:
7,8-Dihydroneopterin 3'-triphosphate <=> 6-(Hydroxymethyl)-7,8-dihydropterin + Glycolaldehyde triphosphate (R11719)

Substrates:
7,8-dihydroneopterin 3'-triphosphate

Products:
6-(hydroxymethyl)-7,8-dihydropterin; glycolaldehyde triphosphate

Pathways:
Folate biosynthesis (map00790)
Metabolic pathways (map01100)

Comment:
The enzyme, which participates in a pathway for folate biosynthesis, is found in the Stramenopiles, a large group that includes oomycetes, various microalgae and brown algae, as well as in several bacterial phyla. It provides a bypass mechanism compensating for the lack of EC 4.1.2.25, dihydroneopterin aldolase. In the malaria parasite Plasmodium falciparum the enzyme is bifunctional and also catalyses the activity of EC 4.2.3.12, 6-pyruvoyltetrahydropterin synthase. cf. EC 4.1.2.59, dihydroneopterin phosphate aldolase.

Orthologs:
dihydroneopterin triphosphate aldolase (PTPS-III) / 6-pyruvoyltetrahydropterin synthase (PTPS, K22101)

History:
EC 4.1.2.60 created 2017

References:
Dittrich S et al. An atypical orthologue of 6-pyruvoyltetrahydropterin synthase can provide the missing link in the folate biosynthesis pathway of malaria parasites. Mol Microbiol 67:609-18 (2008) PMID:18093090
Hyde JE et al. Plasmodium falciparum: a paradigm for alternative folate biosynthesis in diverse  microorganisms? Trends Parasitol 24:502-8 (2008) PMID:18805734
Pribat A et al. 6-pyruvoyltetrahydropterin synthase paralogs replace the folate synthesis enzyme  dihydroneopterin aldolase in diverse bacteria. J Bacteriol 191:4158-65 (2009) PMID:19395485
